AMP nucleosidase (amn, b1982, UniProt P0AE12)

Organism: Escherichia coli K-12 MG1655
EC: 3.2.2.4
General function: Involved in catalytic activity
Specific function: Involved in regulation of AMP concentrations

Metabolites:
Adenine; Adenosine monophosphate; D-Ribose-5-phosphate; Water

Gene Ontology:
Function: catalytic activity
Process: cellular nitrogen compound metabolic process; metabolic process; nitrogen compound metabolic process; nucleobase, nucleoside and nucleotide metabolic process; nucleobase, nucleoside, nucleotide and nucleic acid metabolic process; nucleoside metabolic process

References:
PMID 9278503, PMID 16738553, PMID 9097040, PMID 2690948, PMID 9524262